MNXR115670: 2,3,4-saturated fatty acyl-CoA synthetase

Reaction: diphosphate (MNXM11) + a 2,3,4-saturated fatty acyl CoA (MNXM728069) + AMP (MNXM728294) = ATP (MNXM3) + CoA (MNXM727276) + a 2,3,4-saturated fatty acid (MNXM89698)
Not balanced or not checked.
Compounds:
- diphosphate (MNXM11; chebi:33019), HO7P2, charge -3, SMILES [H]OP(=O)([O-])OP(=O)([O-])[O-]
- a 2,3,4-saturated fatty acyl CoA (MNXM728069; chebi:71626), C25H37N7O17P3S*, charge -4, SMILES [*]CCCC(=O)SCCNC(=O)CCNC(=O)[C@H](O)C(C)(C)COP(=O)([O-])OP(=O)([O-])OC[C@H]1O[C@@H](N2C=NC3=C2N=CN=C3N)[C@H](O)[C@@H]1OP(=O)([O-])[O-]
- AMP (MNXM728294; chebi:456215), C10H12N5O7P, charge -2, SMILES NC1=NC=NC2=C1N=CN2[C@@H]1O[C@H](COP(=O)([O-])[O-])[C@@H](O)[C@H]1O
- ATP (MNXM3; chebi:30616), C10H12N5O13P3, charge -4, SMILES NC1=NC=NC2=C1N=CN2[C@@H]1O[C@H](COP(=O)([O-])OP(=O)([O-])OP(=O)([O-])[O-])[C@@H](O)[C@H]1O
- CoA (MNXM727276; chebi:57287), C21H32N7O16P3S, charge -4, SMILES CC(C)(COP(=O)([O-])OP(=O)([O-])OC[C@H]1O[C@@H](N2C=NC3=C2N=CN=C3N)[C@H](O)[C@@H]1OP(=O)([O-])[O-])[C@@H](O)C(=O)NCCC(=O)NCCS
- a 2,3,4-saturated fatty acid (MNXM89698; chebi:71627), C4H6O2*, charge -1, SMILES [*]CCCC(=O)[O-]
EC numbers: 6.2.1

The same reaction in each source database:
- MetaCyc ACYLCOASYN-RXN (2,3,4-saturated fatty acyl-CoA synthetase; Acyl-activating enzyme; Fatty acid thiokinase (long-chain)): a 2,3,4-saturated fatty acid + coenzyme A + ATP => a 2,3,4-saturated fatty acyl CoA + diphosphate + AMP
- MetaCyc RXN-19958: a short-chain 2,3,4-saturated fatty acid + coenzyme A + ATP => a short-chain 2,3,4-saturated fatty acyl CoA + diphosphate + AMP
